Pathway figure: Evidence for Alteration of Gene Regulatory Networks through MicroRNAs of the HIV-Infected Brain: Novel Analysis of Retrospective Cases
Paper: Evidence for Alteration of Gene Regulatory Networks through MicroRNAs of the HIV-Infected Brain: Novel Analysis of Retrospective Cases. Erick T. Tatro, et al. PLoS One. 2010;5(4):e10337. PMC2859933, F9
Automatic matches of the figure's words to Homo sapiens gene names (unchecked): MIR122, MIR502, MIR589, MIR22, MIR125A, CSF2RA, DES, ENSA, FOXP2, CA1

Caption: MiRNAs were chosen on the basis of their highly significant target bias, and mRNAs chosen that had a high number target sequence sites in 3′UTRs. Ingenuity Pathway Analysis algorithm, database, and software was used to illustrate the interrelationships and functional relationships.
